Left side:
- D-mannose 6-phosphate [D-mannopyranose 6-phosphate(2−)]: CHEBI:58735; formula C6H11O9P, charge -2; SMILES O=P([O-])([O-])OC[C@H]1OC(O)[C@@H](O)[C@@H](O)[C@@H]1O
- H2O [water]: CHEBI:15377; formula H2O, charge 0; SMILES O
Right side:
- D-mannose [D-mannopyranose]: CHEBI:4208; formula C6H12O6, charge 0; SMILES OC[C@H]1OC(O)[C@@H](O)[C@@H](O)[C@@H]1O
- phosphate [hydrogenphosphate]: CHEBI:43474; formula HO4P, charge -2; SMILES O=P([O-])([O-])O
Reaction SMILES (left to right): O=P([O-])([O-])OC[C@H]1OC(O)[C@@H](O)[C@@H](O)[C@@H]1O.[H]O[H]>>OC[C@H]1OC(O)[C@@H](O)[C@@H](O)[C@@H]1O.O=P([O-])([O-])O
Status: approved, chemically balanced.

Enzymes curated in Swiss-Prot (1 proteins, 1 organisms):
- Arabidopsis thaliana (Mouse-ear cress): SGPP, 2-deoxyglucose-6-phosphatase (Q9ZVJ5; physiological direction left-to-right; experimental; PMID:23179445)

These participants make up RHEA:28554: D-mannose 6-phosphate + H2O = D-mannose + phosphate
